Organism: Homo sapiens

Regulation collected from pathway and interaction resources:
1. AR (Androgen receptor) regulates transcription of [this gene product] [HTRIdb; PMID 20610535]

Intercellular roles and location: intracellular, transmembrane

Target: IQSEC2
Identifier: Q5JU85
Protein name: IQ motif and SEC7 domain-containing protein 2